Lipopolysaccharide biosynthesis in Prochlorococcus marinus (strain MIT 9313)

Class: Bacterial outer membrane biogenesis

Member: 2-dehydro-3-deoxyphosphooctonate aldolase, gene kdsA (PMT_1925), UniProt Q7V4M4, EC 2.5.1.55
  D-arabinose 5-phosphate + phosphoenolpyruvate + H2O = 3-deoxy-alpha-D-manno-2-octulosonate-8-phosphate + phosphate [RHEA:14053]
  Location: Cytoplasm
  Evidence for the pathway: by sequence model
